Pathway: galactose metabolism
Organism: Pachysolen tannophilus (Yeast)

Class: Carbohydrate metabolism

Member: Bifunctional protein GAL10, gene GAL10, UniProt P40801, EC 5.1.3.2, 5.1.3.3
  UDP-alpha-D-glucose = UDP-alpha-D-galactose [RHEA:22168]
  alpha-D-glucose = beta-D-glucose [RHEA:10264]
  Cofactors: NAD(+)
  Function: Mutarotase converts alpha-aldose to the beta-anomer. It is active on D-glucose, L-arabinose, D-xylose, D-galactose, maltose and lactose (By similarity).
